3-phosphoinositide degradation
Source: HumanCyc, through Pathway Commons. Organism: Homo sapiens.
These relations were computed from reaction records, so a cited paper may support only one of the underlying steps.

Network:
Each of p-hydroxymercuribenzoate, 2,3-bisphosphonato-D-glycerate(5-) affects INPP5D [PMID 8769125].
1-phosphatidyl-1D-myo-inositol 5-phosphate affects MTMR3 [PMID 11676921, 12646134].
magnesium(2+) affects INPP5F [PMID 11274189].
INPP4A catalyses a step that precedes the step catalysed by MTMR14, MTMR3 [PMID 7608176, 8132601, 9295334, 10224048, 11302699, 11676921 and 11 more]; PTEN [PMID 8132601, 9593664]; SACM1L [PMID 8132601, 14527956].
INPP4B catalyses a step that precedes the step catalysed by MTMR14, MTMR3 [PMID 7608176, 9295334, 10224048, 11302699, 11676921, 11733541 and 10 more]; PTEN [PMID 9295334, 9593664]; SACM1L [PMID 9295334, 14527956].
INPP5B catalyses a step that precedes the step catalysed by INPP4A [PMID 1718960, 7608176, 7721860, 7761412, 8132601, 8723348 and 8 more]; INPP4B [PMID 1718960, 7608176, 7721860, 7761412, 8723348, 8769125 and 7 more]; PTEN [PMID 1718960, 9593664]; SACM1L [PMID 1718960, 14527956]; TPTE2 [PMID 1718960].
INPP5D catalyses a step that precedes the step catalysed by INPP4A [PMID 1718960, 7608176, 7721860, 7761412, 8132601, 8723348 and 17 more]; INPP4B [PMID 1718960, 7608176, 7721860, 7761412, 8723348, 8769125 and 16 more]; PTEN [PMID 1374684, 1381348, 1654322, 2466336, 2833705, 7543144 and 139 more]; TPTE2 [PMID 8769125].
INPP5E catalyses a step that precedes the step catalysed by INPP4A [PMID 8132601, 10764818]; INPP4B [PMID 9295334, 10764818]; PTEN [PMID 9593664, 10764818]; SACM1L [PMID 7761412, 8634694, 10764818, 10806194, 14527956, 19211563 and 1 more]; TPTE2 [PMID 10764818].
INPP5F catalyses a step that precedes the step catalysed by INPP4A [PMID 8132601, 11274189]; INPP4B [PMID 9295334, 11274189]; PTEN [PMID 9593664, 11274189]; SACM1L [PMID 11274189, 14527956]; TPTE2 [PMID 11274189].
INPP5J catalyses a step that precedes the step catalysed by SACM1L [PMID 10593988, 14527956].
INPP5K catalyses a step that precedes the step catalysed by INPP4A [PMID 7608176, 8132601, 8723348, 8769125, 9295334, 9660833 and 9 more]; INPP4B [PMID 7608176, 8723348, 8769125, 9295334, 9660833, 10194451 and 8 more]; PTEN [PMID 8681945, 8723348, 8769125, 9593664, 9660833, 9811831 and 10 more]; SACM1L [PMID 10753883, 14527956]; TPTE2 [PMID 10753883].
INPPL1 catalyses a step that precedes the step catalysed by INPP4A [PMID 1718960, 7608176, 7721860, 7761412, 8132601, 8723348 and 18 more]; INPP4B [PMID 1718960, 7608176, 7721860, 7761412, 8723348, 8769125 and 17 more]; PTEN [PMID 1374684, 1381348, 1654322, 2466336, 2833705, 7543144 and 140 more]; TPTE2 [PMID 9824312].
OCRL catalyses a step that precedes the step catalysed by INPP4A [PMID 1718960, 7608176, 7721860, 7761412, 8132601, 8723348 and 8 more]; INPP4B [PMID 1718960, 7608176, 7721860, 7761412, 8723348, 8769125 and 7 more]; PTEN [PMID 7761412, 9593664]; SACM1L [PMID 7761412, 8634694, 10764818, 10806194, 14527956, 19211563 and 1 more]; TPTE2 [PMID 7761412].
PTEN catalyses a step that precedes the step catalysed by INPP5B [PMID 1718960, 7721860, 7761412, 8006039, 9430698, 9593664 and 3 more]; INPP5E [PMID 9593664, 10764818]; INPP5F [PMID 9593664, 11274189]; INPP5J [PMID 1718960, 7721860, 7761412, 8006039, 8681945, 9428629 and 14 more]; INPP5K [PMID 8681945, 9428629, 9593664, 9811831, 10224048, 10555148 and 7 more]; OCRL [PMID 1718960, 7721860, 7761412, 8006039, 8681945, 9430698 and 11 more]; PIP4P1, PIP4P2 [PMID 9593664, 16365287]; SACM1L [PMID 9593664, 14527956]; SYNJ1 [PMID 1718960, 7721860, 7761412, 8006039, 8552192, 8681945 and 15 more]; SYNJ2 [PMID 8681945, 9388224, 9428629, 9593664, 9811831, 10224048 and 8 more].
SACM1L catalyses a step that precedes the step catalysed by MTMR14 [PMID 14527956, 17008356]; MTMR3 [PMID 11676921, 14527956]; PTEN [PMID 9593664, 14527956].
SYNJ1 catalyses a step that precedes the step catalysed by INPP4A [PMID 1718960, 7608176, 7721860, 7761412, 8132601, 8552192 and 9 more]; INPP4B [PMID 1718960, 7608176, 7721860, 7761412, 8552192, 8723348 and 8 more]; PTEN [PMID 8552192, 9593664]; SACM1L [PMID 8552192, 14527956]; TPTE2 [PMID 8552192].
SYNJ2 catalyses a step that precedes the step catalysed by INPP4A [PMID 8132601, 9388224]; INPP4B [PMID 9295334, 9388224]; PTEN [PMID 9388224, 9593664]; SACM1L [PMID 9388224, 14527956]; TPTE2 [PMID 9388224].
TPTE2 catalyses a step that precedes the step catalysed by INPP5B [PMID 1718960]; INPP5E [PMID 10764818]; INPP5F [PMID 11274189]; INPP5J [PMID 10593988]; INPP5K [PMID 10753883]; OCRL [PMID 7761412]; PIP4P1, PIP4P2 [PMID 16365287]; SACM1L [PMID 11716755, 14527956, 14659893]; SYNJ1 [PMID 8552192]; SYNJ2 [PMID 9388224].
1-phosphatidyl-1D-myo-inositol 3,4-bisphosphate is consumed under control of INPP4A [PMID 7608176, 8132601, 9295334, 15716355]; INPP4B [PMID 7608176, 9295334, 15716355]; PTEN [PMID 8681945, 9593664, 9811831, 10555148, 12808147]; TPTE2 [PMID 11716755, 14659893].
1-phosphatidyl-1D-myo-inositol 3,4,5-trisphosphate is consumed under control of INPP5B [PMID 1718960]; INPP5D [PMID 8769125]; INPP5E [PMID 10764818]; INPP5F [PMID 11274189]; INPP5K [PMID 10753883]; INPPL1 [PMID 9824312]; OCRL [PMID 7761412]; PTEN [PMID 9593664, 15653324, 15734146, 16307172, 17373657, 17641274 and 2 more]; SYNJ1 [PMID 8552192]; SYNJ2 [PMID 9388224]; TPTE2.
1-phosphatidyl-1D-myo-inositol 3-phosphate is consumed under control of MTMR14 [PMID 17008356]; MTMR3 [PMID 11676921]; PTEN [PMID 9593664]; SACM1L [PMID 14527956].
1-phosphatidyl-1D-myo-inositol 4-phosphate is consumed under control of SACM1L [PMID 14527956].
1-phosphatidyl-1D-myo-inositol 4,5-bisphosphate is consumed under control of INPP5B [PMID 1718960, 7721860, 7761412, 10764818, 12915445]; INPP5E, OCRL [PMID 7721860, 7761412, 10764818, 12915445]; INPP5F [PMID 11274189]; INPP5J [PMID 10593988]; INPP5K [PMID 10753883]; PIP4P1, PIP4P2 [PMID 16365287]; SYNJ1 [PMID 7721860, 7761412, 8552192, 10764818, 12915445]; SYNJ2 [PMID 7721860, 7761412, 9388224, 10764818, 12915445].
1-phosphatidyl-1D-myo-inositol 3,4-bisphosphate is used to produce 1-phosphatidyl-1D-myo-inositol 3-phosphate; 1-phosphatidyl-1D-myo-inositol 4-phosphate [PMID 8681945, 9811831, 10555148, 11716755, 12808147, 14659893].
Each of 1-phosphatidyl-1D-myo-inositol 5-phosphate, 1-phosphatidyl-1D-myo-inositol 3-phosphate, 1-phosphatidyl-1D-myo-inositol 4-phosphate is used to produce a 1-phosphatidyl-1D-myo-inositol.
1-phosphatidyl-1D-myo-inositol 3,4,5-trisphosphate is used to produce 1-phosphatidyl-1D-myo-inositol 3,4-bisphosphate; 1-phosphatidyl-1D-myo-inositol 4,5-bisphosphate [PMID 15653324, 15734146, 16307172, 16899554, 17364197, 17373657 and 6 more].
1-phosphatidyl-1D-myo-inositol 4,5-bisphosphate is used to produce 1-phosphatidyl-1D-myo-inositol 4-phosphate, 1-phosphatidyl-1D-myo-inositol 5-phosphate.
INPP4A controls production of 1-phosphatidyl-1D-myo-inositol 3-phosphate [PMID 8132601].
INPP4B controls production of 1-phosphatidyl-1D-myo-inositol 3-phosphate [PMID 9295334].
INPP5B controls production of 1-phosphatidyl-1D-myo-inositol 3,4-bisphosphate, 1-phosphatidyl-1D-myo-inositol 4-phosphate [PMID 1718960].
INPP5D controls production of 1-phosphatidyl-1D-myo-inositol 3,4-bisphosphate [PMID 8723348, 8769125, 9660833, 10194451, 10593988, 10716940 and 5 more].
INPP5E controls production of 1-phosphatidyl-1D-myo-inositol 3,4-bisphosphate [PMID 10764818]; 1-phosphatidyl-1D-myo-inositol 4-phosphate [PMID 7761412, 8634694, 10764818, 10806194, 19211563, 19668216].
INPP5F controls production of 1-phosphatidyl-1D-myo-inositol 3,4-bisphosphate, 1-phosphatidyl-1D-myo-inositol 4-phosphate [PMID 11274189].
INPP5J controls production of 1-phosphatidyl-1D-myo-inositol 4-phosphate [PMID 9428629, 10224048, 10593988, 10753883, 11084340, 12536145 and 2 more].
INPP5K controls production of 1-phosphatidyl-1D-myo-inositol 3,4-bisphosphate [PMID 8723348, 8769125, 9660833, 10194451, 10593988, 10716940 and 5 more]; 1-phosphatidyl-1D-myo-inositol 4-phosphate [PMID 9428629, 10224048, 10593988, 10753883, 11084340, 12536145 and 2 more].
INPPL1 controls production of 1-phosphatidyl-1D-myo-inositol 3,4-bisphosphate [PMID 8723348, 8769125, 9660833, 9824312, 10194451, 10593988 and 6 more].
MTMR14 controls production of a 1-phosphatidyl-1D-myo-inositol [PMID 17008356].
MTMR3 controls production of a 1-phosphatidyl-1D-myo-inositol [PMID 11676921].
OCRL controls production of 1-phosphatidyl-1D-myo-inositol 3,4-bisphosphate [PMID 7761412]; 1-phosphatidyl-1D-myo-inositol 4-phosphate [PMID 7761412, 8634694, 10764818, 10806194, 19211563, 19668216].
Each of PIP4P1, PIP4P2 controls production of 1-phosphatidyl-1D-myo-inositol 5-phosphate [PMID 16365287].
PTEN controls production of a 1-phosphatidyl-1D-myo-inositol [PMID 9593664]; 1-phosphatidyl-1D-myo-inositol 4-phosphate [PMID 8681945, 9593664, 9811831, 10555148, 12808147]; 1-phosphatidyl-1D-myo-inositol 4,5-bisphosphate [PMID 9593664, 15653324, 15734146, 16307172, 17373657, 17641274 and 2 more].
SACM1L controls production of a 1-phosphatidyl-1D-myo-inositol [PMID 14527956].
SYNJ1 controls production of 1-phosphatidyl-1D-myo-inositol 3,4-bisphosphate [PMID 8552192]; 1-phosphatidyl-1D-myo-inositol 4-phosphate [PMID 8552192, 9428629, 10224048, 10593988, 10753883, 11084340 and 3 more].
SYNJ2 controls production of 1-phosphatidyl-1D-myo-inositol 3,4-bisphosphate [PMID 9388224]; 1-phosphatidyl-1D-myo-inositol 4-phosphate [PMID 9388224, 9428629, 10224048, 10593988, 10753883, 11084340 and 3 more].
TPTE2 controls production of 1-phosphatidyl-1D-myo-inositol 4-phosphate [PMID 11716755, 14659893]; 1-phosphatidyl-1D-myo-inositol 4,5-bisphosphate.

Genes (19): INPP4A, INPP4B, INPP5B, INPP5D, INPP5E, INPP5F, INPP5J, INPP5K, INPPL1, MTMR14, MTMR3, OCRL, PIP4P1, PIP4P2, PTEN, SACM1L, SYNJ1, SYNJ2, TPTE2
Small molecules (10): 1-phosphatidyl-1D-myo-inositol 3,4,5-trisphosphate; 1-phosphatidyl-1D-myo-inositol 3,4-bisphosphate; 1-phosphatidyl-1D-myo-inositol 3-phosphate; 1-phosphatidyl-1D-myo-inositol 4,5-bisphosphate; 1-phosphatidyl-1D-myo-inositol 4-phosphate; 1-phosphatidyl-1D-myo-inositol 5-phosphate; 2,3-bisphosphonato-D-glycerate(5-); a 1-phosphatidyl-1D-myo-inositol; magnesium(2+); p-hydroxymercuribenzoate